MNXR195549: Quinolinate synthase

Reaction: Iminoaspartate + dihydroxyacetone phosphate = quinolinate + phosphate + 2 H2O
Mass and charge balanced.
Compounds:
- Iminoaspartate (MNXM1370455; biggM:iasp), C4H3NO4, charge -2, SMILES [H]/N=C(/CC(=O)[O-])C(=O)[O-]
- dihydroxyacetone phosphate (MNXM77; chebi:57642), C3H5O6P, charge -2, SMILES O=C(CO)COP(=O)([O-])[O-]
- quinolinate (MNXM555; chebi:29959), C7H3NO4, charge -2, SMILES O=C([O-])C1=CC=CN=C1C(=O)[O-]
- phosphate (MNXM9; chebi:43474), HO4P, charge -2, SMILES [H]OP(=O)([O-])[O-]
- H2O (WATER; mnx:WATER), H2O, charge 0, SMILES [H]O[H]
EC numbers: 2.5.1.72 (quinolinate synthase)

The same reaction in each source database:
- BiGG QULNS (Quinolinate synthase): 2 H2O H2O + Phosphate + Quinolinate = Dihydroxyacetone phosphate + Iminoaspartate
- BiGG QULNS_1 (Quinolinate synthase): H+ + 2 H2O H2O + Phosphate + Quinolinate = Dihydroxyacetone phosphate + Iminoaspartate
- BiGG QULNS_m (Quinolinate synthase): 2 H2O H2O + H+ + Phosphate + Quinolinate = Dihydroxyacetone phosphate + Iminoaspartate
- VMH QULNS: Dihydroxyacetone phosphate + Iminoaspartate => 2 Water + hydrogenphosphate + quinolinate(2-)
